microRNA: hsa-miR-34b-5p
Species: Mus musculus
Database: miRTarBase
Content: experimentally tested microRNA to target interactions; genes are those of the organism named

Weak evidence from HITS-CLIP聽, PMID 24038734 (1):
- Serpine1 (serine (or cysteine) peptidase inhibitor, clade E, member 1)
